Caption: Simplified schematic of GpHR complex signaling. FSHR and LHR G protein-dependent and independent pathway activation through receptor–receptor interactions, receptor–G signaling protein interactions, and receptor–adapter/scaffolding protein interactions. Dashed lines represent currently hypothesized/unresolved mechanisms of pathway activation and/or cross talk, blunt ended arrows, inhibitory pathways and spear-headed arrows, activated pathways. The FSHR and LHR are represented as single receptors for simplicity, but from our current knowledge they reside as both homomers and monomers.
Paper: Mechanistic insight into how gonadotropin hormone receptor complexes direct signaling. Gillian P Johnson, et al. Biol Reprod. 2020 Apr;102(4):773-783. PMC7608586, F1
Pathway figure: Simplified schematic of GpHR complex signaling
